(deoxy)nucleoside-phosphate kinase (EC 2.7.4.13): catalytic mechanism

The deoxynucleotide kinase from phage T4 is able to catalyse the phosphorylation of GMP, methyl-CMP and TMP to the corresponding nucleotide diphosphate using ATP as the phosphate donor. This process is of particular interest because of the diverse specificity of the enzyme: most species deoxynucleotide kinases are only able to phosphorylate one dNMP, but owing to the selective pressure on the phage to have as small a genome as possible to allow easier infection of the bacteria, a wider specificity has developed. The sequence of the enzyme displays no homology to any other kinases, but does include the triphosphate binding consensus sequence.
Reference protein: Deoxynucleotide monophosphate kinase, 1 (P04531) of Enterobacteria phage T4 (Bacteriophage T4)
Reaction: 2'-deoxynucleoside 5'-monophosphate(2-) (CHEBI:65317) + ATP(4-) (CHEBI:30616) => ADP(3-) (CHEBI:456216) + 2'-deoxyribonucleoside 5'-diphosphate(3-) (CHEBI:73316)

Catalytic residues:
- Asp15 (Asp15 in PDB 1dek chain A, CATH 3.40.50.300): 
- His206 (His206 in PDB 1dek chain A, CATH 3.40.50.300): electrostatic stabiliser, metal ligand
- Arg68 (Arg68 in PDB 1dek chain A, CATH 1.10.238.70): electrostatic stabiliser

Mechanism proposal 1 (rating 3 of 3): In line nucleophilic attack from the dNMP on the gamma phosphate of ATP seems the most likely mechanism for the reaction. This proceeds via a pentavalent phosphate transition state, stabilised by catalytic residues Arg68, His 206 and a catalytic Mg2+ ion whose location in the enzyme has not been confirmed.
Step 1. 
Chemical components: bimolecular nucleophilic substitution
References: Crystal structure of bacteriophage T4 deoxynucleotide kinase with its substrates dGMP and ATP. (PMID:8670851)
